Bare Lymphocyte Syndrome, Type II, Complementation Group B
Organism: Homo sapiens
Source: DisGeNet, disease

Members (3):
1. CIITA, RFX5, RFXANK